One subsystem of Published model mus_musculus, a genome-scale metabolic model of an organism that the file does not name: 10 reactions.
The model file names no subsystems; reactions are grouped by the subsystem or pathway that their identifiers have in BiGG, VMH, KEGG or MetaCyc, so a group may be only a fragment of its pathway.

reaction | equation | compartment | EC | gene rule | PMID
L-Tyrosine:2-oxoglutarate aminotransferase | 2-Oxoglutarate + L-Tyrosine <-> L-Glutamate + 3-(4-Hydroxyphenyl)pyruvate | cytosol | - | - | -
4-Hydroxyphenylpyruvate:oxygen oxidoreductase | Oxygen + 3-(4-Hydroxyphenyl)pyruvate -> CO2 + Homogentisate | cytosol | - | - | -
L-Tyrosine:2-oxoglutarate aminotransferase | 2-Oxoglutarate_mt [cytosol] + L-Tyrosine_mt [mitochondria] <-> L-Glutamate_mt [mitochondria] + 3-(4-Hydroxyphenyl)pyruvate_mt [mitochondria] | several | - | - | -
2-hexaprenyl-3-methyl-5-hydroxy-6-methoxy-1,4-benzoquinone methyltransferase, mitochondrial | S-Adenosyl-L-methionine_mt + 2-Hexaprenyl-3-methyl-5-hydroxy-6-methoxy-1,4-benzoquinone_mt -> S-Adenosyl-L-homocysteine_mt + Ubiquinone_mt | mitochondria | - | - | -
S-adenosyl-L-methionine:3-hexaprenyl-4,5-dihydroxylate | S-Adenosyl-L-methionine_mt + 3-Hexaprenyl-4,5-dihydroxybenzoate_mt -> S-Adenosyl-L-homocysteine_mt + 3-Hexaprenyl-4-hydroxy-5-methoxybenzoate_mt | mitochondria | - | - | -
rxn03390 | Oxygen + 2-Hexaprenyl-6-methoxyphenol -> H2O + 2-Hexaprenyl-6-methoxy-1,4-benzoquinone | cytosol | - | - | -
rxn03391 | S-Adenosyl-L-methionine_mt + 2-Hexaprenyl-6-methoxy-1,4-benzoquinone_mt -> S-Adenosyl-L-homocysteine_mt + 2-Hexaprenyl-3-methyl-6-methoxy-1,4-benzoquinone_mt | mitochondria | - | - | -
rxn03392 | NADPH + Oxygen + 2-Hexaprenyl-3-methyl-6-methoxy-1,4-benzoquinone -> H2O + 2-Hexaprenyl-3-methyl-5-hydroxy-6-methoxy-1,4-benzoquinone | cytosol | - | - | -
rxn12005 | Reduced Vitamin K + Gla protein precursor -> Vitamin K epoxide + Gla protein | cytosol | - | - | -
rxn03894 | 4-Hydroxybenzoate + all-trans-Hexaprenyl diphosphate -> Pyrophosphate + 3-Hexaprenyl-4-hydroxybenzoate | cytosol | - | - | -

Subsystem: Ubiquinone and other terpenoid-quinone biosynthesis